Regulator: Hexokinase
Type: protein family
Organism: Homo sapiens
Identifier: SIGNOR-PF76
Members: HK1, GCK, HK2, HK3

Targets:
1. Hexokinase (protein family) up-regulates Glycolysis (phenotype) (indirect). PMID 18350175
2. Hexokinase (protein family) up-regulates the activity of Glycolysis (phenotype) (indirect). PMID 18350175
3. Hexokinase (protein family) down-regulates the activity of Cell_death (phenotype) (indirect). PMID 16892090
4. Hexokinase (protein family) up-regulates the quantity of alpha-D-glucose 6-phosphate(2-) (small molecule) by chemical modification. PMID 16051738
5. Hexokinase (protein family) down-regulates the quantity of α-D-glucose (small molecule) by chemical modification. PMID 16051738